Olfr325 (MGI:MGI:3030159)
Organism: Mus musculus
Type: Gene Ontology causal activity model

Annotated activities:
- Or2t46 acts causally upstream of or within G protein-coupled receptor signaling pathway [sequence alignment: PMID 14611657]
- Or2t46 acts causally upstream of or within sensory perception of smell [sequence alignment: PMID 14611657]
- Or2t46 has olfactory receptor activity [sequence alignment: PMID 14611657]
Other statements:
- Or2t46 (located in membrane) [sequence alignment: PMID 14611657]